4-isopropylcatechol
Homo sapiens, Comparative Toxicogenomics Database, MeSH C013074

Interactions in context:
- COMT protein results in increased methylation of 4-isopropylcatechol (PMID 11160877)
